Regulon: immR regulon
Species: Bacillus subtilis 168
Database: SubtiWiki
Description: transcriptional repressor (Xre family)
Regulator gene: ICEBs1 mobile element: transcriptional regulator (Xre family)
Function: control of transfer of the mobile genetic element ICEBs1
Locus: BSU_04820

Repressed targets (22):
Operon xis-ydzL-devI-ydcP-ydcQ-nicK-S172-ramS-ramT-ramA-conB-conC-conD-conE-yddF-conG-cwlT-yddI-yddJ
  - xis (BSU_04830), excisionase
  - ydzL (BSU_04839), unknown
  - devI (BSU_04840), ihibitor of host development
  - ydcP (BSU_04850), helicase processivity factor
  - ydcQ (BSU_04860), coupling protein, part of the type IV secretion system for DNA transfer
  - nicK (BSU_04870), DNA relaxase, similar to transposon protein
  - S172 (new_535832_536095), intergenic region
  - ramS, RecA modulator S
  - ramT, RecA modulator T
  - ramA, RecA modulator A
  - conB (BSU_04910), part of the ICEBs1 conjugation machinery
  - conC (BSU_04920), part of the ICEBs1 conjugation machinery
  - conD (BSU_04930), part of the ICEBs1 conjugation machinery
  - conE (BSU_04940), ATPase, part of the type IV secretion system for DNA transfer
  - yddF (BSU_04950), unknown
  - conG (BSU_04960), part of the ICEBs1 conjugation machinery
  - cwlT (BSU_04970), cell wall hydrolase
  - yddI (BSU_04980), unknown
  - yddJ (BSU_04990), ICEBs1 exclusion factor
- ydcS (BSU_04880), ICEBs1 mobile element: conserved protein of unknown function
- yddA (BSU_04900), ICEBs1 mobile element: conserved protein of unknown function
- ydcT (BSU_04890), ICEBs1 mobile element: conserved protein of unknown function
